Metal ion transporter

Organism: Bacillus subtilis 168
Source: SubtiWiki functional category

Genes and their functions:
- arsB (BSU_25790): detoxification of arsenate and arsenite
   product: arsenite exporter
- aseA (BSU_05340): resistance to arsenite
   product: As(III) efflux pump
- cadA (BSU_33490): cadmium export
   product: cadmium transporting ATPase
   EC: 3.6.3.3
   reaction: ATP + Cd2+ + H2O => ADP + Cd2+ + H+ + phosphate (according to UniProt); ATP + H2O + Zn2+ => ADP + H+ + phosphate + Zn2+ (according to UniProt)
   localization: cell membrane (according to Swiss-Prot)
- chaA (BSU_07920): calcium export
   product: calcium export via proton antiporter
   localization: cell membrane [PMID 30602489, 23798403]
- copA (BSU_33500): copper export, detoxification
   product: copper transporting ATPase
   reaction: ATP + Cu+ + H2O => ADP + Cu+ + H+ + phosphate (according to UniProt)
   localization: cell membrane (according to Swiss-Prot)
- copZ (BSU_33510): resistance to copper
   product: copper transport protein, metallochaperone
   reaction: transfers Cu(I) to copA [PMID 28078344]
   cofactors: carries a tetranuclear Cu(I) cluster (as [Cu4(S-Cys)4(N-His)2] cluster) [PMID 19746989]
   localization: cytoplasm (according to Swiss-Prot)
- corA (BSU_24740): unknown
   reaction: there is no indication for an implication of corA in Mg2 uptake (based on mutant phenotypes, failure to complement mutants defective in Mg2 uptake) [PMID 24415722]
   localization: inner spore membrane [PMID 26731423]
- czcD (BSU_26650): cation efflux, resistence against Zn, Cu, Co, Ni
   product: cation exporter (antiporter)
   reaction: antiport of cytoplasmic Zn2+ in exchange for extracellular K+ and H+ [PMID 12100555]
   localization: cell membrane (according to Swiss-Prot)
- efeO (BSU_38270): elemental iron uptake
   product: elemental iron uptake system (binding protein)
   reaction: binds ferric iron (Fe(III)) with strong selectivity [PMID 23764491]
   localization: membrane [PMID 18763711]; extracytosolic lipoprotein [PMID 23764491]
- efeU (BSU_38280): elemental iron uptake
   product: elemental iron uptake system (permease)
   localization: cell membrane (according to UniProt)
- khtT (BSU_09860): potassium ion efflux
   product: K+/H+ antiporter for K+ efflux
   effectors: binds c-di-AMP, which activates export activity [PMID 33790011, 31061098]
   localization: cell membrane (peripheral) (according to UniProt)
- khtU (BSU_09850): potassium ion efflux
   product: K+/H+ antiporter for K+ efflux
   effectors: potassium export is stimulated by binding of c-di-AMP to khtT [PMID 33790011]
   localization: cell membrane, integral membrane protein (according to UniProt)
- kimA (BSU_04320): potassium uptake
   product: high-affinity K+/H+ symporter
   reaction: K+/H+ symport [PMID 32005818, 28420751]
   effectors: activity is inhibited upon binding of c-di-AMP [PMID 37344476, 31061098]; c-di-AMP binds to the C-terminal cytoplasmic domain of KimA [PMID 37344476]
   kinetics: KM: 215 µM [PMID 32005818]; Vmax 245 nmol min−1 mg−1 [PMID 32005818]
   localization: cell membrane [PMID 30452022]
- ktrA (BSU_31090): potassium uptake
   product: high affinity potassium channel ktrA-ktrB, peripheric membrane component
   reaction: high-affinity uptake of K+ (in complex with ktrB)
   cofactors: Mg2+ (cofactor in the nucleotide-dependent activation of ktrA-ktrB by binding at the intra-dimer ktrA interface site) [PMID 31868587]; Na+, binds at the ATP-ktrA intra-dimer interface, stabilizes the ATP-bound ktrA-ktrB complex and enhances K+ flux activity [PMID 38719864]
   effectors: binds ADP and ATP [PMID 26771197]; activity is inhibited upon binding of c-di-AMP [PMID 30753894, 31061098]; Na+ binding at the ATP-ktrA intra-dimer interface stabilizes the ATP-bound ktrA-ktrB complex and enhances K+ flux activity [PMID 38719864]
   kinetics: the ktrA-ktrB channel has a high affinity for potassium, this is determined by ktrB [PMID 30753894]
   localization: peripheral membrane protein [PMID 12562800]
- ktrB (BSU_31100): potassium uptake
   product: high affinity potassium channel ktrA-ktrB, integral membrane subunit
   reaction: uptake of potassium
   kinetics: the ktrA-ktrB channel has a high affinity for potassium,this is determined by ktrB [PMID 30753894]
- ktrC (BSU_14510): potassium uptake
   product: glutamate-controlled potassium channel ktrC-ktrD, peripheric membrane component
   effectors: binds ADP and ATP [PMID 30753894]; the protein binds c-di-AMP, KD = 30 nM, this results in inhibition of potassium uptake [PMID 30753894]; the affinity of ktrC-ktrD for potassium is strongly increased in the presence of glutamate [PMID 32253343]
   kinetics: the ktrC-KtrD channel has a low affinity for potassium, this is determined by ktrD [PMID 30753894]; the affinity of ktrC-ktrD for potassium is strongly increased in the presence of glutamate (from 0.278 mM to 0.17 mM) [PMID 32253343]
   localization: peripheral membrane protein [PMID 12562800]
- ktrD (BSU_13500): potassium uptake
   product: glutamate-controlled potassium channel ktrC-ktrD, integral membrane subunit
   reaction: uptake of potassium
   effectors: the affinity of ktrC-ktrD for potassium is strongly increased in the presence of glutamate [PMID 32253343]
   kinetics: the ktrC-KtrD channel has a low affinity for potassium,this is determined by KtrD [PMID 30753894]; the affinity of ktrC-ktrD for potassium is strongly increased in the presence of glutamate (the KD for potassium is decreased from 0.278 mM to 0.017 mM) [PMID 32253343]
   localization: integral membrane protein [PMID 12562800]
- mgtE (BSU_13300): magnesium uptake
   product: primary magnesium transporter
   effectors: activity is inhibited by high intracellular Mg2+ concentration [PMID 19798051]; binds c-di-AMP [PMID 31061098]
   localization: cell membrane (according to UniProt)
   essential: yes
- mntH (BSU_04360): manganese uptake
   product: manganese transporter (proton symport))
   reaction: uptake of Mn2+
   localization: cell membrane (according to UniProt)
- mrpA (BSU_31600): sodium export
   product: Na+/H+ antiporter subunit
   reaction: Na transporter subunit of the Na /H antiporter [PMID 21236240]
   localization: inner spore membrane [PMID 26731423]
   essential: yes
- mrpB (BSU_31610): sodium export
   product: Na+/H+ antiporter subunit
   localization: cell membrane (according to UniProt)
   essential: yes
- mrpC (BSU_31620): sodium export
   product: Na+/H+ antiporter subunit
   localization: cell membrane (according to UniProt)
   essential: yes
- mrpD (BSU_31630): sodium export
   product: Na+/H+ antiporter subunit
   reaction: H+ transporter subunit of the Na+/H+ antiporter [PMID 21236240]
   localization: cell membrane (according to UniProt)
   essential: yes
- mrpE (BSU_31640): sodium export
   product: Na+/H+ antiporter subunit
   localization: cell membrane (according to UniProt)
   essential: yes
- mrpF (BSU_31650): sodium export
   product: Na+/H+ antiporter subunit
   localization: cell membrane (according to UniProt)
   essential: yes
- mrpG (BSU_31660): sodium export
   product: Na+/H+ antiporter subunit
   localization: cell membrane (according to UniProt)
   essential: yes
- nhaK (BSU_33420): monovalent cation export
   product: cation/H+ antiporter
   reaction: export of Na+, K+, Li+, Rb+
   localization: cell membrane (according to UniProt)
- pfeT (BSU_13850): protection against toxic iron
   product: Fe2+ efflux pump
   EC: 3.6.3.5
   reaction: ATP + H2O + Zn2+ => ADP + H+ + phosphate + Zn2+ (according to UniProt); P-type zinc-transporting ATPase [PMID 12180919]
   localization: cell membrane (according to UniProt)
- ycnJ (BSU_03950): uptake of copper
   product: copper transporter
   reaction: uptake of copper [PMID 40669668, 19168619]
   localization: cell membrane [PMID 19168619]

Parent categories: Cellular processes > Transporters > Transporters/ other
